A mathematical model

Compartments: plasma (size 1); gut (size 1); ISF (size 1); default (size 1)

Species
- M_G_gut: in default; initial 0; fixed. glucose mass in gut (mg) dM_G_gut/dt = G_meal - k2*M_G_gut;
- G_PL: in default; initial 5; fixed. plasma glucose concentration (mmol/l) dG_PL/dt = G_liv + G_gut - U_ii - U_id - U_ren;
- I_PL: in default; initial 18; fixed. plasma insulin concentration (mU/L) dI_PL/dt = I_pnc - I_liv - i_rem;
- I_d1: in default; initial 0; fixed. delayed/remote insulin concentration (interstitial fluid) dI_dl/dt = k9*(I_PL -I_PL_b) - k10*I_dl; dI_dl/dt = k9*i_rem - k10*I_dl;
- Gint: in default; initial 0; fixed. integrated plasma glucose increase (int (G_PL)) [mmol/L] dGint/dt = (Gpl-Gb) - (Gpl_lowerbound-Gb);
- Raint: in default; initial 0; fixed. Glucose rate of appearance (Ra) from gut to plasma [mg]. ʃRa(t)dt In principle equal to ʃG_gut(t)dt, but this has unit [mmol/L] and meal glucose dose is in [mg].

Rules and equations
- G_b = G_PL_0
- V_G = 17 / BW
- k11 = k09
- k12 = k10
- G_meal = {0 if time < Tmeal; otherwise sigma * k01^sigma * (time - Tmeal)^(sigma - 1) * exp(-(k01 * (time - Tmeal))^sigma) * D_meal_G}
- I_PL_b = I_PL_0
- U_id = k05 * f_I * I_d1 * G_PL / (KM + G_PL)
- G_gut = k02 * f_G / (V_G * BW) * M_G_gut
- U_ii = G_liv_b * (KM + G_b) / G_b * G_PL / (KM + G_PL)
- U_ren = {0 if G_PL < G_th_PL; otherwise c1 / (V_G * BW) * (G_PL - G_th_PL)}
- I_liv = k07 * G_b / (f_I * tau_i * I_PL_b) * I_PL
- I_rem = k09 * (I_PL - I_PL_b)
- G_PL__mg_dL = G_PL / (10 * f_G)
- I_PL__pmol_L = I_PL * 6.9444
- Iprop = k06 * (G_PL - G_b)
- Iint = k07 / tau_i * (G_b + Gint)
- G_liv = G_liv_b - k04 * f_I * I_d1 - k03 * (G_PL - G_b)
- Ider = k08 * tau_d * (G_liv + G_gut - U_id - U_ii - U_ren)
- I_pnc = 1 / f_I * (Iprop + Iint + Ider)
- d(M_G_gut)/dt = G_meal - k02 * M_G_gut
- d(G_PL)/dt = G_liv + G_gut - U_id - U_ii - U_ren
- d(I_PL)/dt = I_pnc - I_liv - I_rem
- d(I_d1)/dt = I_rem - k10 * I_d1
- d(Gint)/dt = G_PL - G_b
- d(Raint)/dt = k02 * M_G_gut

Functions
- rateOf(a) = notanumber + 0 * a

Parameters
G_liv_b = 0.043 mmol/(l*min); k04 = 0.000235 1/min; f_I = 1; k03 = 0.00607 1/min; f_G = 0.005551 mmol/mg; tau_i = 31 min; tau_d = 3 min; G_th_PL = 9 mmol/l; c1 = 0.1 1/min; D_meal_G = 75000 mg; BW = 85 kg; M_G_0 = 0 mg
G_PL_0 = 5 mmol/l; I_PL_0 = 18; I_d1_0 = 0; k01 = 0.0135 1/min; k02 = 0.28 1/min; k05 = 0.08 1/min; k06 = 0.582 1/min; k07 = 0.022 1/min; k08 = 4 1/min; k09 = 0.0383 1/min; k10 = 0.284 1/min; sigma = 1.4
KM = 13.2 mmol/l; Tmeal = 60 min

Initial assignments
- M_G_gut = M_G_0
- G_PL = G_PL_0
- I_PL = I_PL_0
- I_d1 = I_d1_0

This is EDES1.0 Eindhoven Diabetes Simulator (BioModels MODEL2403070001).

Publication: doi:10.1177/1932296814562607

First version (1.0) of the Eindhoven Diabetes Simulator (EDES) model, describing postprandial glucose and insulin dynamics for a healthy human. Model can also be used to simulate insulin resistance (pre-diabetes, Metabolic Syndrome) and Type 2 Diabetes Mellitus (T2DM). Next to simulating a meal, the model can simulate oral glucose tolerance tests (OGTT's).